Reaction: phenylacetyl-CoA (MNXM1104563) + 2 benzosemiquinone (MNXM1107635) + H2O (WATER) = phenylglyoxylyl-CoA (MNXM2272) + 2 hydroquinone (MNXM376)
Not balanced or not checked.
Compounds:
- phenylacetyl-CoA (MNXM1104563; chebi:57390), C29H38N7O17P3S, charge -4, SMILES CC(C)(COP(=O)([O-])OP(=O)([O-])OC[C@H]1O[C@@H](N2C=NC3=C2N=CN=C3N)[C@H](O)[C@@H]1OP(=O)([O-])[O-])[C@@H](O)C(=O)NCCC(=O)NCCSC(=O)CC1=CC=CC=C1
- benzosemiquinone (MNXM1107635; chebi:17977), C6H5O2, charge 0, SMILES [O]C1=CC=C(O)C=C1
- H2O (WATER; mnx:WATER), H2O, charge 0, SMILES [H]O[H]
- phenylglyoxylyl-CoA (MNXM2272; chebi:58811), C29H36N7O18P3S, charge -4, SMILES CC(C)(COP(=O)([O-])OP(=O)([O-])OC[C@H]1O[C@@H](N2C=NC3=C2N=CN=C3N)[C@H](O)[C@@H]1OP(=O)([O-])[O-])[C@@H](O)C(=O)NCCC(=O)NCCSC(=O)C(=O)C1=CC=CC=C1
- hydroquinone (MNXM376; chebi:17594), C6H6O2, charge 0, SMILES OC1=CC=C(O)C=C1

The same reaction in each source database:
- ModelSEED: H2O + Phenylacetyl-CoA + 2 p-Benzosemiquinone = 2 H+ + 2 Quinol + Phenylglyoxylyl-CoA

Names: phenylacetyl-CoA dehydrogenase; 1.17.5.1-RXN.c.metaexp.BENZOSEMIQUINONE_HYDROQUINONE; phenylacetyl-CoA:acceptor oxidoreductase; phenylacetyl-CoA:quinone oxidoreductase
EC numbers: 1.17.5.1 (phenylacetyl-CoA dehydrogenase)
Source identifiers: ModelSEED rxn35636
MetaNetX MNXR181005
